OptFlux repository model iYali4: Ubiquinone and other terpenoid-quinone biosynthesis
Organism: Yarrowia lipolytica CLIB122
10 reactions and 10 genes.

1. 3-hexaprenyl-4,5-dihydroxybenzoate hydroxylase
   3-hexaprenyl-4-hydroxybenzoic acid_C37H54O3 + 0.5 oxygen_O2 => 3-hexaprenyl-4,5-dihydroxybenzoic acid_C37H53O4  (cytoplasm)

2. CAAX farnesyltransferase, EC 2.5.1.39
   4-hydroxybenzoate_C7H6O3 + nonaprenyl diphosphate_C45H76O7P2 <=> 2 H+_p+1 + diphosphate_H4O7P2 + nonaprenyl 4-hydroxybenzoate  (cytoplasm)
   Genes: YALI0D14762g and YALI0B16126g

3. S-adenosyl-L-methionine:3-hexaprenyl-4,5-dihydroxylate O-methyltransferase, EC 2.1.1.114
   S-adenosyl-L-methionine_C15H22N6O5S + 3-hexaprenyl-4,5-dihydroxybenzoic acid_C37H53O4 => H+_p+1 + S-adenosyl-L-homocysteine_C14H20N6O5S + 3-hexaprenyl-4-hydroxy-5-methoxybenzoic acid_C38H55O4  (mitochondrion)
   Genes: YALI0F27247g and YALI0B15664g and YALI0A09042g and YALI0F27313g and YALI0C18205g and YALI0B15884g and YALI0E15224g

4. 3-hexaprenyl-4-hydroxy-5-methoxybenzoate decarboxylase
   H+_p+1 + 3-hexaprenyl-4-hydroxy-5-methoxybenzoic acid_C38H55O4 => carbon dioxide_CO2 + 2-hexaprenyl-6-methoxyphenol_C37H56O2  (mitochondrion)

5. 2-hexaprenyl-6-methoxyphenol monooxygenase, EC 1.14.13.-
   2-hexaprenyl-6-methoxyphenol_C37H56O2 + oxygen_O2 => H2O_H2O + 2-hexaprenyl-6-methoxy-1,4-benzoquinone_C37H54O3  (mitochondrion)
   Genes: YALI0F27247g and YALI0B15664g and YALI0A09042g and YALI0F27313g and YALI0C18205g and YALI0B15884g and YALI0E15224g

6. 4-hydroxybenzoate formation, EC 3.1.2.23
   H2O_H2O + 4-hydroxybenzoyl-CoA => H+_p+1 + coenzyme A_C21H36N7O16P3S + 4-hydroxybenzoate_C7H6O3  (mitochondrion)

7. hydroxybenzoate octaprenyltransferase, EC 2.5.1.39
   4-hydroxybenzoate_C7H6O3 + hexaprenyl diphosphate_C30H52O7P2 => diphosphate_H4O7P2 + 3-hexaprenyl-4-hydroxybenzoic acid_C37H54O3  (mitochondrion)
   Genes: YALI0F05610g

8. hexaprenyldihydroxybenzoate methyltransferase, EC 2.1.1.114
   H+_p+1 + S-adenosyl-L-methionine_C15H22N6O5S + 2-hexaprenyl-5-hydroxy-6-methoxy-3-methyl-1,4-benzoquinone_C38H56O4 => S-adenosyl-L-homocysteine_C14H20N6O5S + ubiquinol-6_C39H60O4  (mitochondrion)
   Genes: YALI0F27247g and YALI0B15664g and YALI0A09042g and YALI0F27313g and YALI0C18205g and YALI0B15884g and YALI0E15224g

9. quinone oxidoreductase, EC 1.14.13.-
   H+_p+1 + NADH_C21H29N7O14P2 + 2-hexaprenyl-6-methoxy-3-methyl-1,4-benzoquinone_C38H56O3 + oxygen_O2 => H2O_H2O + NAD_C21H27N7O14P2 + 2-hexaprenyl-5-hydroxy-6-methoxy-3-methyl-1,4-benzoquinone_C38H56O4  (mitochondrion)
   Genes: YALI0F27247g and YALI0B15664g and YALI0A09042g and YALI0F27313g and YALI0C18205g and YALI0B15884g and YALI0E15224g

10. 2-hexaprenyl-6-methoxy-1,4-benzoquinone methyltransferase, EC 2.1.1.201
   2-hexaprenyl-6-methoxy-1,4-benzoquinone_C37H54O3 + S-adenosyl-L-methionine_C15H22N6O5S => H+_p+1 + 2-hexaprenyl-6-methoxy-3-methyl-1,4-benzoquinone_C38H56O3 + S-adenosyl-L-homocysteine_C14H20N6O5S  (mitochondrion)
   Genes: YALI0F27247g and YALI0B15664g and YALI0A09042g and YALI0F27313g and YALI0C18205g and YALI0B15884g and YALI0E15224g

Genes: YALI0F27247g, YALI0B15664g, YALI0A09042g, YALI0F27313g, YALI0C18205g, YALI0B15884g, YALI0E15224g, YALI0D14762g, YALI0B16126g, YALI0F05610g